The Pore-forming cyclic Lipodepsipeptide (Lipodepsipeptide) Family (TC 1.D.35)
============================================================

Transporter Classification Database family. Class 1: Channels/Pores; subclass 1.D: Non-Ribosomally Synthesized Channels.

Several lipodepsipeptides consisiting of L- and D-amino acids form ion channels in artificial and biological membranes (Carpaneto et al. 2002; Szabó et al. 2004; Szabó et al. 2002; Agner et al. 2000; Dalla Serra et al. 1999; Hutchison and Gross 1997). These pore-forming phytotoxic, cyclic lipodepsipeptides include syringopeptin22A1, syringopeptin25A, syringomycin E, syringolin A, and syringotoxin, all synthesized by the phytopathogen, Pseudomonas syringae (Amrein et al. 2004; Bender et al. 1999). These toxic agents exhibit fungicidal, antibacterial and hemolytic activities (Szabó et al. 2002; Buber et al. 2002; Fogliano et al. 2002). They are all made by multimodular synthetases, and their biosynthesis, export and regulation have been studied (Kang and Gross 2005; Scholz-Schroeder et al. 2003). Related toxins include pseudophomins, fuscopeptins, corpeptins arthrofactin and ramoplanin (Balibar et al. 2005; Coraiola et al. 2008). Another cyclic lipodepsipeptide is phaeofungin, produced by the fungus, Phaeosphaeria sp. It consists of seven D- and L-amino acids and a β,γ-dihydroxy-γ-methylhexadecanoic acid arranged in a 25-membered cyclic depsipeptide (Singh et al. 2013). A related fungal lipodepsipeptide is phomafungin from Phoma sp. Many Pseudomonads, other bacteria and fungi synthesize these toxic agents (Scaloni et al. 2004; Miao et al. 2006). Syringopeptin 25A (SP25A) inserts into artificial membranes in two starges, the first stage is ascribed to large channels resulting from the aggregation of small ones, while the second more negative stage is associated with the small channels resulting from the disaggregation of the large ones (Becucci et al. 2016).